a (Z)-alkenyl glucosinolate + H2O = a (Z)-N-(sulfonatooxy)alkenimidothioate + D-glucose + H(+)
Rhea reaction RHEA:69224

Left side:
- a (Z)-alkenyl glucosinolate [(Z)-alkenyl glucosinolate(1−)]: CHEBI:183099; formula C9H14NO9S2R, charge -1; SMILES C=C*/C(=N/OS(=O)(=O)[O-])S[C@@H]1O[C@H](CO)[C@@H](O)[C@H](O)[C@H]1O
- H2O [water]: CHEBI:15377; formula H2O, charge 0; SMILES O
Right side:
- a (Z)-N-(sulfonatooxy)alkenimidothioate [(Z)-N-(sulfonatooxy)alkenimidothioate]: CHEBI:183084; formula C3H3NO4S2R, charge -2; SMILES C=C*/C([S-])=N/OS(=O)(=O)[O-]
- D-glucose [D-glucopyranose]: CHEBI:4167; formula C6H12O6, charge 0; SMILES OC[C@H]1OC(O)[C@H](O)[C@@H](O)[C@@H]1O
- H(+) [hydron]: CHEBI:15378; formula H, charge 1; SMILES [H+]
Reaction SMILES (left to right): C=C*/C(=N/OS(=O)(=O)[O-])S[C@@H]1O[C@H](CO)[C@@H](O)[C@H](O)[C@H]1O.[H]O[H]>>C=C*/C([S-])=N/OS(=O)(=O)[O-].OC[C@H]1OC(O)[C@H](O)[C@@H](O)[C@@H]1O.[H+]
Status: approved, chemically balanced.
Cross-references: MetaCyc RXN-18216
Specific form of: a (Z)-glucosinolate + H2O = a (Z)-N-(sulfonatooxy)alkanimidothioate + D-glucose + H(+) (RHEA:69220)
General form of 2 reaction(s):
- sinigrin + H2O = (Z)-N-(sulfonatooxy)prop-2-enimidothioate + D-glucose + H(+) (RHEA:69248)
- progoitrin + H2O = (Z)-(2R)-2-hydroxy-3-butenyl-N-(sulfonatooxy)methanimidothioate + D-glucose + H(+) (RHEA:69256)

Literature: PMID:21783213, PMID:11752388, PMID:18987211, PMID:19224919
